MRPL55: pathway-derived functional interactions
Reactome functional interaction network. Organism: Homo sapiens.

- MRPL55 is acted on by [catalysis, same complex, shared input] AURKAIP1, CHCHD1, DAP3, ERAL1, KGD4, MRPS10, MRPS11, MRPS12, MRPS14, MRPS15, MRPS16, MRPS17, MRPS18A, MRPS18B, MRPS18C, MRPS2, MRPS21, MRPS22, MRPS23, MRPS24, MRPS25, MRPS26, MRPS27, MRPS28, MRPS30, MRPS31, MRPS33, MRPS34, MRPS35, MRPS5, MRPS6, MRPS7, MRPS9, PTCD3.
- MRPL55 is acted on by [catalysis, shared input] MTIF2, MTIF3.
- MRPL55 is functionally linked, without direction, to [same complex, shared input] GFM1, GFM2, MRPL58, MRRF, MTRF1L, TUFM.
- MRPL55 is functionally linked, without direction, to [same complex] GADD45GIP1, MRPL1, MRPL10, MRPL11, MRPL12, MRPL13, MRPL14, MRPL15, MRPL16, MRPL17, MRPL18, MRPL19, MRPL2, MRPL20, MRPL21, MRPL22, MRPL23, MRPL24, MRPL27, MRPL28, MRPL3, MRPL30, MRPL32, MRPL33, MRPL34, MRPL35, MRPL36, MRPL37, MRPL38, MRPL39, MRPL4, MRPL40, MRPL41, MRPL42, MRPL43, MRPL44, MRPL45, MRPL46, MRPL47, MRPL48, MRPL49, MRPL50, MRPL51, MRPL52, MRPL53, MRPL54, MRPL57, MRPL9, OXA1L.